S-(1,2-dichlorovinyl)glutathione
Homo sapiens, Comparative Toxicogenomics Database, MeSH C041464

S-(1,2-dichlorovinyl)glutathione results in increased expression of mRNA:
- GCLM, HMOX1, TRIM16L (PMID 36576512)

Effects on cell and tissue processes:
- S-(1,2-dichlorovinyl)glutathione results in decreased cellular metabolic process, in Kidney Tubules, Proximal, Epithelial Cells, Cell Line, Transformed (PMID 36576512)
